3-trifluoromethyl-4-nitrophenol
Anguilla rostrata, Comparative Toxicogenomics Database, MeSH C003687

Effects on cell and tissue processes:
- 3-trifluoromethyl-4-nitrophenol results in increased cellular response to gamma radiation, in Cell Line (PMID 30623885)
